Allantoin (cpd01092) in ModelSEED biochemistry

formula C4H6N4O3, charge 0, mass 158.0; SMILES NC(=O)Nc1[nH]c(=O)[nH]c1O; InChIKey MLVVTNIFHMERMU-UHFFFAOYSA-N

Synonyms: (2,5-Dioxo-4-imidazolidinyl)urea; 2,5-Dioxo-4-imidazolidinyl-urea; 4-ureido-2,5-imidazolidinedione; 5-Ureido-2,4-imidazolidindione; 5-Ureidohydantoin; Glyoxyldiureide; N-(2,5-Dioxo-4-imidazolidinyl)urea; N-(2,5-dioxoimidazolidin-4-yl)urea

KEGG C01551; MetaCyc ALLANTOIN; ChEBI 15676; BiGG alltn

Formed in:
- H2O + 5-Hydroxyisourate => CO2 + Allantoin (rxn04133)
- H+ + 5-Hydroxy-2-oxo-4-ureido-2,5-dihydro-1H-imidazole-5-carboxylate => CO2 + Allantoin (rxn04456, EC 4.1.1.-)
- H+ [outside] + Allantoin [outside] <=> H+ [inside] + Allantoin [inside] (rxn05682)
- Allantoin [inside] <=> Allantoin [outside] (rxn08117)
- 2 H2O + O2 + Urate => CO2 + H2O2 + Allantoin (rxn09370, EC 1.7.3.3)
- Urate => CO2 + Allantoin (rxn11189)
- O2 + Urate => CO2 + H2O2 + Allantoin (rxn28343, EC 1.7.3.3)
Consumed in:
- H2O + Allantoin => H+ + Allantoate (rxn01748, EC 3.5.2.5)
- Allantoin <=> (R)-Allantoin (rxn02761, EC 5.1.99.3)
- Allantoin + G6276-MONOMER <=> CPLX0-8071 (rxn28787)